Pathway: S-adenosylmethioninamine biosynthesis
Organism: Clostridium botulinum (strain Langeland / NCTC 10281 / Type F)

Class: Amine and polyamine biosynthesis

Sub-pathway: S-adenosylmethioninamine from S-adenosyl-L-methionine
Step 1 of 1: S-adenosylmethionine decarboxylase proenzyme, gene speH (CLI_3539), UniProt A7GIV2, EC 4.1.1.50
  S-adenosyl-L-methionine + H(+) = S-adenosyl 3-(methylsulfanyl)propylamine + CO2 [RHEA:15981]
  Cofactors: pyruvate
  Function: Catalyzes the decarboxylation of S-adenosylmethionine to S-adenosylmethioninamine (dcAdoMet), the propylamine donor required for the synthesis of the polyamines spermine and spermidine from the diamine putrescine.
  Evidence for the pathway: by sequence model
